Curated chemical-gene interactions, Comparative Toxicogenomics Database
Organism: Mus musculus

Interactions in context:
- the compound inhibits the reaction [1,1-dimethylbutyl-1-deoxy-Delta(9)-THC inhibits the reaction [lipopolysaccharide, E coli O55-B5 results in decreased expression of ARG1 protein]] (PMID 30620895)
- the compound inhibits the reaction [1,1-dimethylbutyl-1-deoxy-Delta(9)-THC promotes the reaction [Dietary Fats results in increased expression of ARG1 mRNA]] (PMID 32949586)
- the compound inhibits the reaction [caryophyllene inhibits the reaction [lipopolysaccharide, E coli O55-B5 results in decreased expression of ARG1 protein]] (PMID 30620895)
- the compound binds to and results in decreased activity of CNR2 protein (PMID 25030704, 27194477)
- the compound inhibits the reaction [Dronabinol results in increased expression of CNR2 protein] (PMID 26824325)
- AM 251 promotes the reaction [the compound inhibits the reaction [Ceruletide results in increased expression of CXCL1 mRNA]] (PMID 17484889)
- the compound inhibits the reaction [Ceruletide results in increased expression of CXCL1 mRNA] (PMID 17484889)
- the compound promotes the reaction [AM 251 inhibits the reaction [Ceruletide results in increased expression of CXCL1 mRNA]] (PMID 17484889)
- the compound inhibits the reaction [1,1-dimethylbutyl-1-deoxy-Delta(9)-THC inhibits the reaction [Dietary Fats results in decreased expression of IL10 protein]] (PMID 32949586)
- the compound inhibits the reaction [1,1-dimethylbutyl-1-deoxy-Delta(9)-THC promotes the reaction [Dietary Fats results in increased expression of IL10 mRNA]] (PMID 32949586)
- the compound inhibits the reaction [1,1-dimethylbutyl-1-deoxy-Delta(9)-THC promotes the reaction [lipopolysaccharide, E coli O55-B5 results in increased secretion of IL10 protein]] (PMID 30620895)
- the compound inhibits the reaction [caryophyllene promotes the reaction [lipopolysaccharide, E coli O55-B5 results in increased secretion of IL10 protein]] (PMID 30620895)
- the compound inhibits the reaction [Dronabinol results in increased expression of and results in increased secretion of IL10 protein] (PMID 26824325)
- the compound inhibits the reaction [peoniflorin promotes the reaction [[Blood Glucose deficiency co-treated with Oxygen deficiency] results in increased expression of IL10 protein]] (PMID 29560022)
- the compound inhibits the reaction [1,1-dimethylbutyl-1-deoxy-Delta(9)-THC inhibits the reaction [Dietary Fats results in increased expression of IL1B mRNA]] (PMID 32949586)
- the compound inhibits the reaction [1,1-dimethylbutyl-1-deoxy-Delta(9)-THC inhibits the reaction [Dietary Fats results in increased expression of IL1B protein]] (PMID 32949586)
- the compound inhibits the reaction [1,1-dimethylbutyl-1-deoxy-Delta(9)-THC inhibits the reaction [lipopolysaccharide, E coli O55-B5 results in increased secretion of IL1B protein]] (PMID 30620895)
- the compound inhibits the reaction [caryophyllene inhibits the reaction [lipopolysaccharide, E coli O55-B5 results in increased secretion of IL1B protein]] (PMID 30620895)
- the compound inhibits the reaction [peoniflorin inhibits the reaction [[Blood Glucose deficiency co-treated with Oxygen deficiency] results in increased expression of IL1B protein]] (PMID 29560022)
- the compound inhibits the reaction [1,1-dimethylbutyl-1-deoxy-Delta(9)-THC inhibits the reaction [Dietary Fats results in increased expression of IL6 mRNA]] (PMID 32949586)
- the compound inhibits the reaction [1,1-dimethylbutyl-1-deoxy-Delta(9)-THC inhibits the reaction [Dietary Fats results in increased expression of IL6 protein]] (PMID 32949586)
- the compound inhibits the reaction [peoniflorin inhibits the reaction [[Blood Glucose deficiency co-treated with Oxygen deficiency] results in increased expression of IL6 protein]] (PMID 29560022)
- the compound inhibits the reaction [1,1-dimethylbutyl-1-deoxy-Delta(9)-THC inhibits the reaction [Dietary Fats results in decreased susceptibility to INS1 protein]] (PMID 32949586)
- the compound inhibits the reaction [Dronabinol results in increased expression of MAPK1 protein modified form] (PMID 26824325)
- the compound inhibits the reaction [Dronabinol results in increased expression of MAPK3 protein modified form] (PMID 26824325)
- the compound inhibits the reaction [peoniflorin inhibits the reaction [[Blood Glucose deficiency co-treated with Oxygen deficiency] results in increased phosphorylation of MTOR protein]] (PMID 29560022)
- the compound promotes the reaction [[Blood Glucose deficiency co-treated with Oxygen deficiency] results in increased phosphorylation of MTOR protein] (PMID 29560022)
- the compound inhibits the reaction [peoniflorin inhibits the reaction [[Blood Glucose deficiency co-treated with Oxygen deficiency] results in increased phosphorylation of NFKBIA protein]] (PMID 29560022)
- the compound promotes the reaction [[Blood Glucose deficiency co-treated with Oxygen deficiency] results in increased phosphorylation of NFKBIA protein] (PMID 29560022)
- the compound inhibits the reaction [1,1-dimethylbutyl-1-deoxy-Delta(9)-THC inhibits the reaction [Dietary Fats results in increased expression of NOS2 mRNA]] (PMID 32949586)
- the compound inhibits the reaction [1,1-dimethylbutyl-1-deoxy-Delta(9)-THC inhibits the reaction [lipopolysaccharide, E coli O55-B5 results in increased expression of NOS2 protein]] (PMID 30620895)
- the compound inhibits the reaction [caryophyllene inhibits the reaction [lipopolysaccharide, E coli O55-B5 results in increased expression of NOS2 protein]] (PMID 30620895)
- the compound inhibits the reaction [peoniflorin inhibits the reaction [[Blood Glucose deficiency co-treated with Oxygen deficiency] results in increased expression of NOS2 protein]] (PMID 29560022)
- the compound promotes the reaction [[Blood Glucose deficiency co-treated with Oxygen deficiency] results in increased expression of NOS2 protein] (PMID 29560022)
- the compound inhibits the reaction [JZL 184 results in increased expression of SLIT2 protein] (PMID 25030704)
- the compound inhibits the reaction [peoniflorin promotes the reaction [[Blood Glucose deficiency co-treated with Oxygen deficiency] results in increased expression of TGFB1 protein]] (PMID 29560022)
- the compound inhibits the reaction [1,1-dimethylbutyl-1-deoxy-Delta(9)-THC inhibits the reaction [Dietary Fats results in increased expression of TNF mRNA]] (PMID 32949586)
- the compound inhibits the reaction [1,1-dimethylbutyl-1-deoxy-Delta(9)-THC inhibits the reaction [Dietary Fats results in increased expression of TNF protein]] (PMID 32949586)
- the compound inhibits the reaction [caryophyllene inhibits the reaction [lipopolysaccharide, E coli O55-B5 results in increased secretion of TNF protein]] (PMID 30620895)
- the compound inhibits the reaction [peoniflorin inhibits the reaction [[Blood Glucose deficiency co-treated with Oxygen deficiency] results in increased expression of TNF protein]] (PMID 29560022)
- [ridaifen-B co-treated with the compound] promotes the reaction [Lipopolysaccharides results in increased expression of TNF protein] (PMID 29906493)

Effects on cell and tissue processes:
- [the compound binds to and results in decreased activity of CNR2 protein] promotes the reaction [Colforsin results in increased activation of adenylate cyclase activity], in HEK293 Cells (PMID 27194477)
- [the compound binds to and results in decreased activity of CNR2 protein] promotes the reaction [[Colforsin results in increased activation of adenylate cyclase activity] which results in increased abundance of Cyclic AMP], in HEK293 Cells (PMID 27194477)
- [the compound binds to and results in decreased activity of CNR2 protein] which results in decreased adenylate cyclase-inhibiting G protein-coupled acetylcholine receptor signaling pathway, in HEK293 Cells (PMID 27194477)
- the compound inhibits the reaction [1,1-dimethylbutyl-1-deoxy-Delta(9)-THC inhibits the reaction [Dietary Fats results in increased adipose tissue development]], in Epididymis (PMID 32949586)
- the compound inhibits the reaction [1,1-dimethylbutyl-1-deoxy-Delta(9)-THC inhibits the reaction [Dietary Fats results in increased adipose tissue development]], in Groin (PMID 32949586)
- the compound inhibits the reaction [Dronabinol analog results in decreased behavioral response to formalin induced pain], in Foot (PMID 31891265)
- the compound inhibits the reaction [OMDM 169 results in decreased behavioral response to formalin induced pain], in Foot (PMID 19027877)
- the compound inhibits the reaction [1,1-dimethylbutyl-1-deoxy-Delta(9)-THC inhibits the reaction [LEPR protein affects behavioral response to pain]] (PMID 29143802)
- the compound inhibits the reaction [(3R)-((2,3-dihydro-5-methyl-3-((4-morpholinyl)methyl)pyrrolo-(1,2,3-de)-1,4-benzoxazin-6-yl)(1-naphthalenyl))methanone results in decreased behavioral response to pain], in Body Regions (PMID 31877572)
- the compound inhibits the reaction [Dronabinol results in decreased behavioral response to pain], in Body Regions (PMID 31877572)
- the compound inhibits the reaction [JHW 015 inhibits the reaction [LEPR protein affects behavioral response to pain]] (PMID 29143802)
- the compound inhibits the reaction [1,1-dimethylbutyl-1-deoxy-Delta(9)-THC inhibits the reaction [[Colforsin affects cAMP metabolic process] which results in increased abundance of Cyclic AMP]], in Brain, Microglia, Cells, Cultured (PMID 30620895)
- the compound inhibits the reaction [[anandamide affects cAMP metabolic process] which results in decreased abundance of Cyclic AMP], in Keratinocytes, Cell Line, Tumor (PMID 26513129)
- the compound inhibits the reaction [caryophyllene inhibits the reaction [[Colforsin affects cAMP metabolic process] which results in increased abundance of Cyclic AMP]], in Brain, Microglia, Cells, Cultured (PMID 30620895)
- the compound inhibits the reaction [1,1-dimethylbutyl-1-deoxy-Delta(9)-THC inhibits the reaction [lipopolysaccharide, E coli O55-B5 results in decreased cellular metabolic process]], in Brain, Microglia, Cells, Cultured (PMID 30620895)
- the compound inhibits the reaction [caryophyllene inhibits the reaction [lipopolysaccharide, E coli O55-B5 results in decreased cellular metabolic process]], in Brain, Microglia, Cells, Cultured (PMID 30620895)
- the compound inhibits the reaction [peoniflorin inhibits the reaction [[Blood Glucose deficiency co-treated with Oxygen deficiency] results in decreased cytoplasmic sequestering of NF-kappaB]], in Microglia, Cell Line, Transformed (PMID 29560022)
- the compound promotes the reaction [[Blood Glucose deficiency co-treated with Oxygen deficiency] results in decreased cytoplasmic sequestering of NF-kappaB], in Microglia, Cell Line, Transformed (PMID 29560022)
- the compound results in increased desensitization of G protein-coupled receptor signaling pathway by arrestin, in CHO Cells (PMID 27194477)
- the compound inhibits the reaction [[1,1-dimethylbutyl-1-deoxy-Delta(9)-THC results in increased glucose import] which results in increased import of Deoxyglucose], in Embryo, Mammalian, Neocortex, Neurons (PMID 26976670)
- the compound inhibits the reaction [[1,1-dimethylbutyl-1-deoxy-Delta(9)-THC results in increased glucose import] which results in increased import of Deoxyglucose], in Embryo, Mammalian, Neocortex, Astrocytes (PMID 26976670)
- the compound inhibits the reaction [[1,1-dimethylbutyl-1-deoxy-Delta(9)-THC results in increased glucose import] which results in increased import of Glucose], in Hippocampus (PMID 26976670)
- the compound inhibits the reaction [[(3R)-((2,3-dihydro-5-methyl-3-((4-morpholinyl)methyl)pyrrolo-(1,2,3-de)-1,4-benzoxazin-6-yl)(1-naphthalenyl))methanone results in increased glucose import] which results in increased import of Glucose], in Hippocampus (PMID 26976670)
- the compound inhibits the reaction [[DuP 697 results in increased glucose import] which results in increased import of Glucose], in Hippocampus (PMID 26976670)
- the compound inhibits the reaction [[N-(piperidin-1-yl)-1-(2,4-dichlorophenyl)-1,4-dihydro-6-methylindeno(1,2-c)pyrazole-3-carboxamide results in increased glucose import] which results in increased import of Deoxyglucose], in Embryo, Mammalian, Neocortex, Neurons (PMID 26976670)
- the compound inhibits the reaction [[N-(piperidin-1-yl)-1-(2,4-dichlorophenyl)-1,4-dihydro-6-methylindeno(1,2-c)pyrazole-3-carboxamide results in increased glucose import] which results in increased import of Deoxyglucose], in Embryo, Mammalian, Neocortex, Astrocytes (PMID 26976670)
- the compound affects the reaction [caryophyllene inhibits the reaction [[lipopolysaccharide, E coli O55-B5 affects glutathione metabolic process] which results in decreased abundance of Glutathione]], in Brain, Microglia, Cells, Cultured, Intracellular Space (PMID 30620895)
- the compound inhibits the reaction [1,1-dimethylbutyl-1-deoxy-Delta(9)-THC inhibits the reaction [[lipopolysaccharide, E coli O55-B5 affects glutathione metabolic process] which results in decreased abundance of Glutathione]], in Brain, Microglia, Cells, Cultured, Intracellular Space (PMID 30620895)
- [the compound co-treated with AM 251] inhibits the reaction [Dronabinol affects locomotion involved in locomotory behavior] (PMID 32209479)
- the compound inhibits the reaction [glyceryl 2-arachidonate results in increased macrophage chemotaxis], in Macrophages, Cell Line, Transformed (PMID 29813086)
- the compound inhibits the reaction [[ridaifen-B co-treated with Lipopolysaccharides] results in increased negative regulation of cell population proliferation], in RAW 264.7 Cells (PMID 29906493)
- the compound inhibits the reaction [1,1-dimethylbutyl-1-deoxy-Delta(9)-THC inhibits the reaction [[lipopolysaccharide, E coli O55-B5 affects nitric oxide transport] which results in increased secretion of Nitric Oxide]], in Brain, Microglia, Cells, Cultured (PMID 30620895)
- the compound inhibits the reaction [caryophyllene inhibits the reaction [[lipopolysaccharide, E coli O55-B5 affects nitric oxide transport] which results in increased secretion of Nitric Oxide]], in Brain, Microglia, Cells, Cultured (PMID 30620895)
- the compound inhibits the reaction [peoniflorin inhibits the reaction [[Blood Glucose deficiency co-treated with Oxygen deficiency] results in increased positive regulation of nitric oxide biosynthetic process]], in Microglia, Cell Line, Transformed (PMID 29560022)
- the compound inhibits the reaction [ridaifen-B inhibits the reaction [Lipopolysaccharides results in increased positive regulation of nitric oxide biosynthetic process]], in RAW 264.7 Cells (PMID 29906493)
- the compound promotes the reaction [[Blood Glucose deficiency co-treated with Oxygen deficiency] results in increased positive regulation of nitric oxide biosynthetic process], in Microglia, Cell Line, Transformed (PMID 29560022)
- the compound inhibits the reaction [[CSF1 protein co-treated with TNFSF11 protein] results in increased positive regulation of osteoclast differentiation], in Bone Marrow, Macrophages, Cells, Cultured (PMID 29906493)
- the compound promotes the reaction [ridaifen-B inhibits the reaction [[CSF1 protein co-treated with TNFSF11 protein] results in increased positive regulation of osteoclast differentiation]], in Bone Marrow, Macrophages, Cells, Cultured (PMID 29906493)
- the compound inhibits the reaction [peoniflorin inhibits the reaction [[Blood Glucose deficiency co-treated with Oxygen deficiency] results in increased positive regulation of protein localization to nucleus]], in Microglia, Cell Line, Transformed (PMID 29560022)
- the compound inhibits the reaction [peoniflorin inhibits the reaction [[[Blood Glucose deficiency co-treated with Oxygen deficiency] results in increased positive regulation of protein localization to nucleus] which affects the localization of RELA protein]], in Microglia, Cell Line, Transformed (PMID 29560022)
- the compound promotes the reaction [[Blood Glucose deficiency co-treated with Oxygen deficiency] results in increased positive regulation of protein localization to nucleus], in Microglia, Cell Line, Transformed (PMID 29560022)
- the compound promotes the reaction [[[Blood Glucose deficiency co-treated with Oxygen deficiency] results in increased positive regulation of protein localization to nucleus] which affects the localization of RELA protein], in Microglia, Cell Line, Transformed (PMID 29560022)
- the compound inhibits the reaction [1,1-dimethylbutyl-1-deoxy-Delta(9)-THC inhibits the reaction [[lipopolysaccharide, E coli O55-B5 affects prostaglandin secretion] which results in increased secretion of Dinoprostone]], in Brain, Microglia, Cells, Cultured (PMID 30620895)
- the compound inhibits the reaction [caryophyllene inhibits the reaction [[lipopolysaccharide, E coli O55-B5 affects prostaglandin secretion] which results in increased secretion of Dinoprostone]], in Brain, Microglia, Cells, Cultured (PMID 30620895)
- the compound inhibits the reaction [1,1-dimethylbutyl-1-deoxy-Delta(9)-THC inhibits the reaction [[lipopolysaccharide, E coli O55-B5 affects reactive oxygen species metabolic process] which results in increased abundance of Reactive Oxygen Species]], in Brain, Microglia, Cells, Cultured, Intracellular Space (PMID 30620895)
- the compound inhibits the reaction [caryophyllene inhibits the reaction [[lipopolysaccharide, E coli O55-B5 affects reactive oxygen species metabolic process] which results in increased abundance of Reactive Oxygen Species]], in Brain, Microglia, Cells, Cultured, Intracellular Space (PMID 30620895)
- the compound inhibits the reaction [1,1-dimethylbutyl-1-deoxy-Delta(9)-THC inhibits the reaction [Dietary Fats affects regulation of cell size]], in Groin, Subcutaneous Fat (PMID 32949586)
- the compound inhibits the reaction [1,1-dimethylbutyl-1-deoxy-Delta(9)-THC inhibits the reaction [Dietary Fats affects regulation of cell size]], in Epididymis, Subcutaneous Fat (PMID 32949586)
- the compound inhibits the reaction [Cannabidiol analog inhibits the reaction [Bleomycin results in increased skin morphogenesis]], in Dermis (PMID 30033591)
- the compound inhibits the reaction [1,1-dimethylbutyl-1-deoxy-Delta(9)-THC inhibits the reaction [[lipopolysaccharide, E coli O55-B5 affects urea transport] which results in decreased secretion of Urea]], in Brain, Microglia, Cells, Cultured (PMID 30620895)
- the compound inhibits the reaction [caryophyllene inhibits the reaction [[lipopolysaccharide, E coli O55-B5 affects urea transport] which results in decreased secretion of Urea]], in Brain, Microglia, Cells, Cultured (PMID 30620895)
- CNR2 protein affects the reaction [the compound results in increased visual behavior], in Eye (PMID 32978469)
- the compound results in increased visual behavior, in Eye (PMID 32978469)

Compound: iodopravadoline (MeSH C094023)
